On the stability of a model of testosterone dynamics (CellML model, repository ModelEngineering/ExplorerSB)

Publication: PMID 15480670

This model is known to run in both OpenCell and COR, although there are no figures in the paper with which to compare the CellML model simulation output. The units have been checked and they are consistent.
Blood testosterone levels in human males are known to oscillate periodically with a period of a few hours. Testosterone secretion from the testes is stimulated by luteinizing hormone (LH) and the production of LH is, in turn, stimulated by the hypothalamic hormone luteinizing hormone releasing hormone (LHRH) (as summarised in the figure below). Interestingly, the observed fluctuations in the blood levels of testosterone can be traced back to the pulsatile release of LHRH. Several mathematical models have been proposed to describe the pulsatile release of these three hormones. Some of these models depend on an introduced delay in one of the variables in order to create oscillations in an otherwise stable model. Examples of such delayed mathematical models include those published by Cartwright and Husain (1980) which describes the control of testosterone secretion, and also the model published by Lenbury and Pornsawad (2005) to characterise feedback control in the hypothalamus-pituitary-adrenal axis in humans. Both of these models have been translated into CellML and can be found in the model repository. However, while delayed models can be biologically realistic (for example there is often a delay between the secretion of a hormone and the binding of that hormone to its receptor and the subsequent response), introducing a delay to a mathematical model often comes at the expense of increased model complexity. (In particular, it should be noted that in its current form, CellML is unable to express time delays).
In the paper described here, Enciso and Sontag critique published mathematical models which describe testosterone dynamics. In particular they highlight how models which use time delays to create hormone oscillations can exhibit stability.
The complete original paper reference is cited below:
On the stability of a model of testosterone dynamics, German Enciso and Eduardo D. Sontag, 2004, Journal of Mathematical Biology, 49, 627-634. PubMed ID: 15480670

Component R
  values: R = 0.1 ng ml, b1 = 1 first order rate constant, b2 = 1, b3 = 1, g1 = 10, g2 = 10
  d(R)/dtime = f_T - b1 * R
  f_T = b1 * b2 * b3 * T / (g1 * g2)
Component L
  values: L = 0 ng ml, b2 = 1 first order rate constant, g1 = 10 first order rate constant
  d(L)/dtime = g1 * R - b2 * L
Component T
  values: T = 0 ng ml, b3 = 1 first order rate constant, g2 = 10 first order rate constant
  d(T)/dtime = g2 * L - b3 * T